Pathway figure: Exosomal EPHA2 derived from highly metastatic breast cancer cells promotes angiogenesis by activating the AMPK signaling pathway through Ephrin A1-EPHA2 forward signaling
Paper: Exosomal EPHA2 derived from highly metastatic breast cancer cells promotes angiogenesis by activating the AMPK signaling pathway through Ephrin A1-EPHA2 forward signaling. Baoai Han, et al. Theranostics. 2022;12(9):4127-4146. PMC9169374, F8
Possible Homo sapiens genes, matched automatically to the figure's text: EPHA2, ADRA1D, RBMS1, PRKAA1, PRKAA2, PRKAB1, PRKAB2, PRKAG1, PRKAG2, PRKAG3, HIF1A

Caption: Schematic model of the proposed mechanisms of this study. Compared with LM breast cancer cells, the exosomes released by HM breast cancer cells are rich in EPHA2. Exosomal EPHA2 is delivered from HM breast cancer cells to endothelial cells and mediates activation of the Ephrin A1-EPHA2 forward signaling, which further activates the downstream AMPK-HIF-1α signaling pathway and promotes angiogenesis.
